Major drivers of breast cancer therapeutic resistance
Decoding breast cancer treatment resistance through genetic, epigenetic, and immune-regulatory mechanisms: from molecular insights to translational perspectives. Suryendu Saha, et al. Cancer Drug Resist. 2025;8(NA). PMC12366494, F4

Major drivers of breast cancer therapeutic resistance. This schematic diagram illustrates the multifaceted mechanisms underlying therapeutic resistance in breast cancer, encompassing genetic factors, epigenetic mechanisms, ncRNAs, apoptosis evasion, DNA repair, and the TIME. Genetic Factors, such as oncogenic mutations (e.g., PTEN, TP53) and amplifications (e.g., HER2, MDM2), activate proliferative pathways like PI3K/AKT/mTOR, conferring resistance to chemotherapies and targeted therapies. Epigenetic mechanisms, involving aberrant DNA methylation by DNMTs and histone modifications (e.g., EZH2-mediated H3K27me3, LSD1-driven demethylation), silence tumor suppressors (e.g., PTEN, GREB1), promoting therapeutic resistance. lncRNAs (e.g., HOTAIR, MALAT1, CDC6) and miRNAs (e.g., miR-320a, miR-21) modulate oncogenic signaling via m6A modifications, enhancing EMT and chemoresistance. Furthermore, upregulation of anti-apoptotic proteins (e.g., Bcl-2) and downregulation of pro-apoptotic factors (e.g., Bax) via epigenetic regulation impede chemotherapy-induced cell death. In addition, activation of robust repair pathways (e.g., HR, NHEJ, BER, NER, MMR) in resistant cells counteracts chemotherapy-induced DNA damage (e.g., DSBs, crosslinks). Moreover, immunosuppressive elements, including T cell exhaustion (PD-1/CTLA-4 upregulation), MDSC infiltration, and checkpoint adaptation (PD-L1 overexpression), create a resistant TME, particularly in TNBC and HER2-positive subtypes. The interplay of these drivers underscores the complexity of therapeutic resistance, highlighting potential targets for precision oncology. Created in BioRender. Malhotra, D. (2025) s1b4tq4. ncRNAs: Non-coding RNAs; TIME: tumor immune microenvironment; MDM2: mouse double minute 2; GREB1: growth-regulating estrogen receptor binding 1; HR: homologous recombination; NHEJ: non-homologous end joining; BER: base excision repair; NER: nucleotide excision repair; MMR: mismatch repair; DSBs: double-strand breaks; TME: tumor microenvironment; TNBC: triple-negative breast cancer

Candidate Homo sapiens genes, from OCR of the figure and alias matching: TP53, BRCA2, BRCA1, PTEN, CDH1, STK11, ZEB1, MDM2, ABCB1, DNMT3B, HDAC1, MORC2, LINC00115, AK4, TINCR, MEG3, H19, AGAP2, KAT2A, KDM4A, KDM5A, BAX, BCL2, LAG3
